SynGO synapse annotation of Comt
GO-CAM causal activity model. Organism: Mus musculus.
Rationale: Note: COMT metabolizes dopamine to an inactive compound (3-methoxytyramine). Abstract: "Here, we employ two types of microdialysis to study these pathways using DAT, NET and MAO blockers in conscious mice, with or without Comt gene disruption. In quantitative no-net-flux microdialysis, DA levels were increased by 60% in the PFC of COMT-knockout (ko) mice, but not in the striatum and nucleus accumbens. In conventional microdialysis studies, we showed that selective NET and MAO inhibition increased DA levels in the PFC of wild-type mice by two- to fourfold, an effect that was still doubled in COMT-ko mice. Inhibition of DAT had no effect on DA levels in either genotype. Therefore, we conclude that in the mouse, PFC COMT contributes about one half of the total DA clearance.". Experimental description: - "Homozygous male and female COMT-ko mice ..."
Gene products: Comt

Annotated activities:
1. activity of Comt [knockout, voltammetry: PMID 20626558]
   part of: obsolete neurotransmitter catabolic process (occurs in neocortex) [PMID 20626558]